TGFB1-induced PAI-1 expression in VSMC
TGF-β1-induced plasminogen activator inhibitor-1 expression in vascular smooth muscle cells requires pp60c-src/EGFRY845 and Rho/ROCK signaling. Rohan Samarakoon, et al. J Mol Cell Cardiol. ;44(3):527-538. PMC2394714, F10

Model for TGF-β1-induced PAI-1 expression in VSMC. The available data indicates that TGF-β1 activates two distinct signaling pathways that initiate transcription of PAI-1 in VSMC. Rho/ROCK are required for SMAD phosphorylation as well as ERK activation (through yet to be defined mechanisms) while the pp60c-src-activated EGFR (at the Y845 site) signals to MEK-ERK initiating likely ERK/USF interactions resulting in USF phosphorylation and a subtype (USF-1→USF-2) switch [e.g., 45,46] at the PAI-1 PE1/PE2 E box sites. Collectively, these two promoter-level events stimulate high levels of PAI-1 in response to TGF-βR occupancy. The actual mechanism underlying EGFR activation in response to TGF-β1 is currently under investigation but may involve direct recruitment of src kinases to the EGFR or the processing and release of a membrane-anchored EGFR ligand (e.g., HB-EGF). Similarly, events associated with TGF-β1 stimulation of the RhoA/ROCK pathway are presently unclear.

Automatic matches of the figure's words to Homo sapiens gene names (unchecked): EGFR, SMAD3, SMAD4, SMAD2, RHOA
Automatic matches of the figure's words to Mus musculus gene names (unchecked): Egfr, Src, Smad3, Smad4, Smad2, Rhoa
